MNXR191274: acetone:carbon-dioxide ligase (AMP-forming)

Reaction: hydrogencarbonate (MNXM1094693) + acetone (MNXM398) + 2 ATP (MNXM3) + 3 H2O (WATER) = 4 H(+) (MNXM1) + 2 AMP (MNXM728294) + acetoacetate (MNXM729595) + 4 phosphate (MNXM9)
Mass and charge balanced.
Compounds:
- hydrogencarbonate (MNXM1094693; chebi:17544), CHO3, charge -1, SMILES [H]OC(=O)[O-]
- acetone (MNXM398; chebi:15347), C3H6O, charge 0, SMILES CC(C)=O
- ATP (MNXM3; chebi:30616), C10H12N5O13P3, charge -4, SMILES NC1=NC=NC2=C1N=CN2[C@@H]1O[C@H](COP(=O)([O-])OP(=O)([O-])OP(=O)([O-])[O-])[C@@H](O)[C@H]1O
- H2O (WATER; mnx:WATER), H2O, charge 0, SMILES [H]O[H]
- H(+) (MNXM1; mnx:PROTON), H, charge 1, SMILES [H+]
- AMP (MNXM728294; chebi:456215), C10H12N5O7P, charge -2, SMILES NC1=NC=NC2=C1N=CN2[C@@H]1O[C@H](COP(=O)([O-])[O-])[C@@H](O)[C@H]1O
- acetoacetate (MNXM729595; chebi:13705), C4H5O3, charge -1, SMILES CC(=O)CC(=O)[O-]
- phosphate (MNXM9; chebi:43474), HO4P, charge -2, SMILES [H]OP(=O)([O-])[O-]
EC numbers: 6.4.1.6 (acetone carboxylase)

The same reaction in each source database:
- KEGG R05735 (acetone:carbon-dioxide ligase (AMP-forming)): Acetone + HCO3- + 2 ATP + 3 H2O <=> Acetoacetate + 2 AMP + 4 Orthophosphate
- MetaCyc 6.4.1.6-RXN: acetone + hydrogen carbonate + 2 ATP + 3 H2O => acetoacetate + 2 AMP + 4 phosphate + 4 H+
- Rhea 18385: acetone + hydrogencarbonate + 2 ATP + 3 H2O = acetoacetate + 2 AMP + 4 phosphate + 4 H(+)
